# Descinolone acetonide (USAN)
KEGG drug D03691

## Properties
  Formula: C24H31FO5
  Exact mass: 418.2156
  Mol weight: 418.50

## Efficacy
  Anti-inflammatory (topical), Glucocorticoid receptor agonist

## Targets
  NR3C1 (GR)

## Pathways of the targets
  Neuroactive ligand-receptor interaction (hsa04080)

## Classification
  Target-based classification of drugs > Nuclear receptors > Estrogen like receptors > 3-Ketosteroid receptor > NR3C1 (GR)

## Comment
  Same as: C14653

## Cross-references
  CAS: 2135-14-0
  PubChem: 17397785
  ChEBI: 34672
  LigandBox: D03691
  J-GLOBAL: J7.331H
